Possible Homo sapiens genes, matched automatically to the figure's text: TLR4, SIRT1, MTOR

Caption: Illustration of the signaling pathway by which metformin affects PCOS
Paper: Metformin in gynecological disorders: pathogenic insights and therapeutic implications. Ping Nie, et al. Front Pharmacol. 2025;16(NA). PMC12052884, F1
Pathway figure: Metformin in gynecological disorders: pathogenic insights and therapeutic implications
